Reaction: 4alpha-carboxy-ergosta-7,24(24(1))-dien-3beta-ol (MNXM10249) + FERROCYTOCHROME-B5 (MNXM726613) + NAD(+) (MNXM8) + H2O (WATER) = 4alpha-formyl-ergosta-7,24(24(1))-dien-3beta-ol (MNXM10256) + NADH (MNXM10) + FERRICYTOCHROME-B5 (MNXM726595) + O2 (MNXM735438)
Not balanced or not checked.
Compounds:
- 4alpha-carboxy-ergosta-7,24(24(1))-dien-3beta-ol (MNXM10249; chebi:142850), C29H45O3, charge -1, SMILES C=C(CC[C@@H](C)[C@H]1CC[C@H]2C3=CC[C@H]4[C@H](C(=O)[O-])[C@@H](O)CC[C@]4(C)[C@H]3CC[C@]12C)C(C)C
- FERROCYTOCHROME-B5 (MNXM726613; seedM:cpd27031), C34H30FeN4O4*, charge -2, SMILES [*][Fe-2]123N4C5=CC6=C(C=C)C(C)=C(C=C7C(C)=C(CCC(=O)[O-])C(=[N+]71)[CH+]C1=C(CCC(=O)[O-])C(C)=C(C=C4C(C=C)=C5C)N12)N63
- NAD(+) (MNXM8; chebi:57540), C21H26N7O14P2, charge -1, SMILES NC(=O)C1=CC=C[N+]([C@@H]2O[C@H](COP(=O)([O-])OP(=O)([O-])OC[C@H]3O[C@@H](N4C=NC5=C4N=CN=C5N)[C@H](O)[C@@H]3O)[C@@H](O)[C@H]2O)=C1
- H2O (WATER; mnx:WATER), H2O, charge 0, SMILES [H]O[H]
- 4alpha-formyl-ergosta-7,24(24(1))-dien-3beta-ol (MNXM10256; chebi:142849), C29H46O2, charge 0, SMILES C=C(CC[C@@H](C)[C@H]1CC[C@H]2C3=CC[C@H]4[C@H](C=O)[C@@H](O)CC[C@]4(C)[C@H]3CC[C@]12C)C(C)C
- NADH (MNXM10; chebi:57945), C21H27N7O14P2, charge -2, SMILES NC(=O)C1=CN([C@@H]2O[C@H](COP(=O)([O-])OP(=O)([O-])OC[C@H]3O[C@@H](N4C=NC5=C4N=CN=C5N)[C@H](O)[C@@H]3O)[C@@H](O)[C@H]2O)C=CC1
- FERRICYTOCHROME-B5 (MNXM726595; seedM:cpd27029), C34H30FeN4O4*, charge -1, SMILES [*][Fe-]123N4C5=CC6=C(C=C)C(C)=C(C=C7C(C)=C(CCC(=O)[O-])C(=[N+]71)[CH+]C1=C(CCC(=O)[O-])C(C)=C(C=C4C(C=C)=C5C)N12)N63
- O2 (MNXM735438; chebi:15379), O2, charge 0, SMILES O=O

The same reaction in each source database:
- ModelSEED: NADH + O2 + 4alpha-formyl-ergosta-7,24(241)-dien-3beta-ol + FERRICYTOCHROME-B5 = H2O + NAD + 4alpha-carboxy-ergosta-7,24(241)-dien-3beta-ol + FERROCYTOCHROME-B5

Names: RXN-11932.c
EC numbers: 1.14.13.-
Source identifiers: ModelSEED rxn22243
MetaNetX MNXR176212
